lipopolysaccharide, E coli O55-B5 (part 11 of 12)
Mus musculus, Comparative Toxicogenomics Database, MeSH C482199

- [Inflammation Mediators results in increased negative regulation of toll-like receptor 4 signaling pathway] inhibits the reaction [lipopolysaccharide, E coli O55-B5 results in increased positive regulation of prostaglandin biosynthetic process], in RAW 264.7 Cells (PMID 33706241)
- [Inflammation Mediators results in increased negative regulation of toll-like receptor 4 signaling pathway] inhibits the reaction [[lipopolysaccharide, E coli O55-B5 results in increased positive regulation of prostaglandin biosynthetic process] which results in increased secretion of Dinoprostone], in RAW 264.7 Cells (PMID 33706241)
- [AHR gene mutant form results in increased susceptibility to lipopolysaccharide, E coli O55-B5] which results in increased neutrophil migration, in Lung (PMID 24930766)
- [AHR gene mutant form results in increased susceptibility to lipopolysaccharide, E coli O55-B5] which results in increased neutrophil migration, in Liver (PMID 24930766)
- hesperetin inhibits the reaction [lipopolysaccharide, E coli O55-B5 results in increased neutrophil migration], in Lung (PMID 32762101)
- lipopolysaccharide, E coli O55-B5 results in increased neutrophil migration, in Lung (PMID 12832678, 32762101)
- MIR410 mRNA affects the reaction [hesperetin inhibits the reaction [lipopolysaccharide, E coli O55-B5 results in increased neutrophil migration]], in Lung (PMID 32762101)
- MIR410 mRNA inhibits the reaction [lipopolysaccharide, E coli O55-B5 results in increased neutrophil migration], in Lung (PMID 32762101)
- Particulate Matter analog promotes the reaction [lipopolysaccharide, E coli O55-B5 results in increased neutrophil migration], in Lung (PMID 12832678)
- [TDO2 gene mutant form results in increased susceptibility to lipopolysaccharide, E coli O55-B5] which results in increased neutrophil migration, in Lung (PMID 24930766)
- [TDO2 gene mutant form results in increased susceptibility to lipopolysaccharide, E coli O55-B5] which results in increased neutrophil migration, in Liver (PMID 24930766)
- Vehicle Emissions analog promotes the reaction [lipopolysaccharide, E coli O55-B5 results in increased neutrophil migration], in Lung (PMID 12832678)
- 2-(4-morpholinyl)-8-phenyl-4H-1-benzopyran-4-one inhibits the reaction [lipopolysaccharide, E coli O55-B5 results in increased nitric oxide biosynthetic process], in Macrophages, Cell Line (PMID 27181634)
- 3,5-dibromo-4-(3,4-dimethoxyphenyl)-1H-pyrrole-2-carboxylic acid ethyl ester inhibits the reaction [lipopolysaccharide, E coli O55-B5 results in increased nitric oxide biosynthetic process], in Macrophages, Cell Line, Transformed (PMID 26790578)
- 3-oxo-29-noroleana-1,9(11),12-trien-2,20-dicarbonitrile inhibits the reaction [lipopolysaccharide, E coli O55-B5 results in increased nitric oxide biosynthetic process], in RAW 264.7 Cells (PMID 23373965)
- Dexamethasone inhibits the reaction [lipopolysaccharide, E coli O55-B5 results in increased nitric oxide biosynthetic process], in RAW 264.7 Cells (PMID 23373965)
- Geraniin inhibits the reaction [lipopolysaccharide, E coli O55-B5 results in increased nitric oxide biosynthetic process], in Macrophages, Cell Line (PMID 27181634)
- Hemin inhibits the reaction [lipopolysaccharide, E coli O55-B5 results in increased nitric oxide biosynthetic process], in Macrophages, Cell Line, Tumor (PMID 15316927)
- Hemin inhibits the reaction [lipopolysaccharide, E coli O55-B5 results in increased nitric oxide biosynthetic process], in Macrophages, Cell Line, Transformed (PMID 15316927)
- Hemin inhibits the reaction [lipopolysaccharide, E coli O55-B5 results in increased nitric oxide biosynthetic process], in Peritoneum, Macrophages, Cells, Cultured (PMID 15316927)
- Hemin promotes the reaction [hesperetin inhibits the reaction [lipopolysaccharide, E coli O55-B5 results in increased nitric oxide biosynthetic process]], in Macrophages, Cell Line, Transformed (PMID 15316927)
- Hemin promotes the reaction [naringenin inhibits the reaction [lipopolysaccharide, E coli O55-B5 results in increased nitric oxide biosynthetic process]], in Macrophages, Cell Line, Transformed (PMID 15316927)
- hesperetin inhibits the reaction [lipopolysaccharide, E coli O55-B5 results in increased nitric oxide biosynthetic process], in Macrophages, Cell Line, Tumor (PMID 15316927)
- hesperetin inhibits the reaction [lipopolysaccharide, E coli O55-B5 results in increased nitric oxide biosynthetic process], in Macrophages, Cell Line, Transformed (PMID 15316927)
- hesperetin inhibits the reaction [lipopolysaccharide, E coli O55-B5 results in increased nitric oxide biosynthetic process], in Peritoneum, Macrophages, Cells, Cultured (PMID 15316927)
- HMOX1 protein inhibits the reaction [lipopolysaccharide, E coli O55-B5 results in increased nitric oxide biosynthetic process], in Macrophages, Cell Line, Transformed (PMID 15316927)
- lipopolysaccharide, E coli O55-B5 results in increased nitric oxide biosynthetic process, in Macrophages, Cell Line, Tumor (PMID 15316927)
- lipopolysaccharide, E coli O55-B5 results in increased nitric oxide biosynthetic process, in Macrophages, Cell Line, Transformed (PMID 15316927, 26790578)
- lipopolysaccharide, E coli O55-B5 results in increased nitric oxide biosynthetic process, in Peritoneum, Macrophages, Cells, Cultured (PMID 15316927)
- lipopolysaccharide, E coli O55-B5 results in increased nitric oxide biosynthetic process, in Plasma (PMID 24675228)
- lipopolysaccharide, E coli O55-B5 results in increased nitric oxide biosynthetic process, in Macrophages, Cell Line (PMID 25651848, 27181634)
- lipopolysaccharide, E coli O55-B5 results in increased nitric oxide biosynthetic process, in RAW 264.7 Cells (PMID 23373965)
- Mifepristone inhibits the reaction [Dexamethasone inhibits the reaction [lipopolysaccharide, E coli O55-B5 results in increased nitric oxide biosynthetic process]], in RAW 264.7 Cells (PMID 23373965)
- naringenin inhibits the reaction [lipopolysaccharide, E coli O55-B5 results in increased nitric oxide biosynthetic process], in Macrophages, Cell Line, Tumor (PMID 15316927)
- naringenin inhibits the reaction [lipopolysaccharide, E coli O55-B5 results in increased nitric oxide biosynthetic process], in Macrophages, Cell Line, Transformed (PMID 15316927)
- naringenin inhibits the reaction [lipopolysaccharide, E coli O55-B5 results in increased nitric oxide biosynthetic process], in Peritoneum, Macrophages, Cells, Cultured (PMID 15316927)
- Resveratrol inhibits the reaction [lipopolysaccharide, E coli O55-B5 results in increased nitric oxide biosynthetic process], in Macrophages, Cell Line (PMID 25651848)
- Thioctic Acid inhibits the reaction [lipopolysaccharide, E coli O55-B5 results in increased nitric oxide biosynthetic process], in Plasma (PMID 24675228)
- tin protoporphyrin IX inhibits the reaction [Hemin inhibits the reaction [lipopolysaccharide, E coli O55-B5 results in increased nitric oxide biosynthetic process]], in Macrophages, Cell Line, Transformed (PMID 15316927)
- tin protoporphyrin IX inhibits the reaction [hesperetin inhibits the reaction [lipopolysaccharide, E coli O55-B5 results in increased nitric oxide biosynthetic process]], in Macrophages, Cell Line, Transformed (PMID 15316927)
- tin protoporphyrin IX inhibits the reaction [naringenin inhibits the reaction [lipopolysaccharide, E coli O55-B5 results in increased nitric oxide biosynthetic process]], in Macrophages, Cell Line, Transformed (PMID 15316927)
- 6-methoxyflavone inhibits the reaction [[lipopolysaccharide, E coli O55-B5 results in increased nitric oxide metabolic process] which results in increased abundance of Nitric Oxide], in Microglia, Cell Line, Transformed (PMID 35272244)
- Acetylcysteine inhibits the reaction [[lipopolysaccharide, E coli O55-B5 affects nitric oxide metabolic process] which results in increased secretion of Nitric Oxide], in Lung (PMID 37369159)
- [Ethanol co-treated with lipopolysaccharide, E coli O55-B5] affects nitric oxide metabolic process, in Serum (PMID 33516661)
- [[Ethanol co-treated with lipopolysaccharide, E coli O55-B5] affects nitric oxide metabolic process] which results in decreased abundance of Nitric Oxide, in Serum (PMID 33516661)
- Ethanol promotes the reaction [[lipopolysaccharide, E coli O55-B5 affects nitric oxide metabolic process] which results in increased abundance of Nitric Oxide], in Brain (PMID 33516661)
- lipopolysaccharide, E coli O55-B5 affects nitric oxide metabolic process, in Brain (PMID 33516661)
- lipopolysaccharide, E coli O55-B5 affects nitric oxide metabolic process, in Lung (PMID 37369159)
- [lipopolysaccharide, E coli O55-B5 affects nitric oxide metabolic process] which results in increased abundance of Nitric Oxide, in Brain (PMID 33516661)
- [lipopolysaccharide, E coli O55-B5 affects nitric oxide metabolic process] which results in increased secretion of Nitric Oxide, in Lung (PMID 37369159)
- lipopolysaccharide, E coli O55-B5 results in increased nitric oxide metabolic process, in Microglia, Cell Line, Transformed (PMID 35272244)
- [lipopolysaccharide, E coli O55-B5 results in increased nitric oxide metabolic process] which results in increased abundance of Nitric Oxide, in Microglia, Cell Line, Transformed (PMID 35272244)
- S-allylmercapto-N-acetylcysteine inhibits the reaction [[lipopolysaccharide, E coli O55-B5 affects nitric oxide metabolic process] which results in increased secretion of Nitric Oxide], in Lung (PMID 37369159)
- 1,1-dimethylbutyl-1-deoxy-Delta(9)-THC inhibits the reaction [[lipopolysaccharide, E coli O55-B5 affects nitric oxide transport] which results in increased secretion of Nitric Oxide], in Brain, Microglia, Cells, Cultured (PMID 30620895)
- 2-chloro-5-nitrobenzanilide affects the reaction [caryophyllene inhibits the reaction [[lipopolysaccharide, E coli O55-B5 affects nitric oxide transport] which results in increased secretion of Nitric Oxide]], in Brain, Microglia, Cells, Cultured (PMID 30620895)
- caryophyllene inhibits the reaction [[lipopolysaccharide, E coli O55-B5 affects nitric oxide transport] which results in increased secretion of Nitric Oxide], in Brain, Microglia, Cells, Cultured (PMID 30620895)
- Folic Acid inhibits the reaction [[lipopolysaccharide, E coli O55-B5 affects nitric oxide transport] which results in increased secretion of Nitric Oxide], in Microglia, Cell Line, Transformed, Extracellular Fluid (PMID 27738387)
- Imipramine affects the reaction [caryophyllene inhibits the reaction [[lipopolysaccharide, E coli O55-B5 affects nitric oxide transport] which results in increased secretion of Nitric Oxide]], in Brain, Microglia, Cells, Cultured (PMID 30620895)
- Imipramine inhibits the reaction [[lipopolysaccharide, E coli O55-B5 affects nitric oxide transport] which results in increased secretion of Nitric Oxide], in Brain, Microglia, Cells, Cultured (PMID 30620895)
- iodopravadoline inhibits the reaction [1,1-dimethylbutyl-1-deoxy-Delta(9)-THC inhibits the reaction [[lipopolysaccharide, E coli O55-B5 affects nitric oxide transport] which results in increased secretion of Nitric Oxide]], in Brain, Microglia, Cells, Cultured (PMID 30620895)
- iodopravadoline inhibits the reaction [caryophyllene inhibits the reaction [[lipopolysaccharide, E coli O55-B5 affects nitric oxide transport] which results in increased secretion of Nitric Oxide]], in Brain, Microglia, Cells, Cultured (PMID 30620895)
- lipopolysaccharide, E coli O55-B5 affects nitric oxide transport, in Microglia, Cell Line, Transformed (PMID 27738387)
- lipopolysaccharide, E coli O55-B5 affects nitric oxide transport, in Brain, Microglia, Cells, Cultured (PMID 30620895)
- [lipopolysaccharide, E coli O55-B5 affects nitric oxide transport] which results in increased secretion of Nitric Oxide, in Microglia, Cell Line, Transformed, Extracellular Fluid (PMID 27738387)
- [lipopolysaccharide, E coli O55-B5 affects nitric oxide transport] which results in increased secretion of Nitric Oxide, in Brain, Microglia, Cells, Cultured (PMID 30620895)
- 2-chloro-5-nitrobenzanilide inhibits the reaction [nuciferine inhibits the reaction [[lipopolysaccharide, E coli O55-B5 affects nitrite transport] which results in increased secretion of Nitrites]], in Microglia, Cell Line, Transformed (PMID 30056259)
- lipopolysaccharide, E coli O55-B5 affects nitrite transport, in Microglia, Cell Line, Transformed (PMID 30056259)
- [lipopolysaccharide, E coli O55-B5 affects nitrite transport] which results in increased secretion of Nitrites, in Microglia, Cell Line, Transformed (PMID 30056259)
- nuciferine inhibits the reaction [[lipopolysaccharide, E coli O55-B5 affects nitrite transport] which results in increased secretion of Nitrites], in Microglia, Cell Line, Transformed (PMID 30056259)
- 4-hydroxybenzoic acid inhibits the reaction [[[Nigericin co-treated with lipopolysaccharide, E coli O55-B5] results in increased nuclear speck organization] which results in increased abundance of PYCARD protein], in Bone Marrow, Macrophages (PMID 39389441)
- [Nigericin co-treated with lipopolysaccharide, E coli O55-B5] results in increased nuclear speck organization, in Bone Marrow, Macrophages (PMID 39389441)
- [[Nigericin co-treated with lipopolysaccharide, E coli O55-B5] results in increased nuclear speck organization] which results in increased abundance of PYCARD protein, in Bone Marrow, Macrophages (PMID 39389441)
- lipopolysaccharide, E coli O55-B5 results in decreased oxoglutarate dehydrogenase (succinyl-transferring) activity, in Liver, Mitochondria (PMID 24675228)
- Thioctic Acid inhibits the reaction [lipopolysaccharide, E coli O55-B5 results in decreased oxoglutarate dehydrogenase (succinyl-transferring) activity], in Liver, Mitochondria (PMID 24675228)
- geraniol inhibits the reaction [lipopolysaccharide, E coli O55-B5 results in increased positive regulation of apoptotic process], in Lung (PMID 29050341)
- geraniol inhibits the reaction [lipopolysaccharide, E coli O55-B5 results in increased positive regulation of apoptotic process], in RAW 264.7 Cells (PMID 29050341)
- lipopolysaccharide, E coli O55-B5 results in increased positive regulation of apoptotic process, in Lung (PMID 29050341)
- lipopolysaccharide, E coli O55-B5 results in increased positive regulation of apoptotic process, in RAW 264.7 Cells (PMID 29050341)
- 3-methylquercetin inhibits the reaction [lipopolysaccharide, E coli O55-B5 results in increased positive regulation of cell death], in RAW 264.7 Cells (PMID 24337631)
- acetovanillone inhibits the reaction [lipopolysaccharide, E coli O55-B5 results in increased positive regulation of cell death], in RAW 264.7 Cells (PMID 24337631)
- lipopolysaccharide, E coli O55-B5 results in increased positive regulation of cell death, in RAW 264.7 Cells (PMID 24337631)
- corynoline inhibits the reaction [lipopolysaccharide, E coli O55-B5 results in increased positive regulation of cellular extravasation], in Mammary Glands, Animal, Leukocytes (PMID 34477289)
- geraniol inhibits the reaction [[lipopolysaccharide, E coli O55-B5 co-treated with Galactosamine] results in increased positive regulation of cellular extravasation], in Liver, Leukocytes (PMID 30550845)
- leonurine inhibits the reaction [lipopolysaccharide, E coli O55-B5 results in increased positive regulation of cellular extravasation], in Leukocytes, Myocardium (PMID 31005592)
- [lipopolysaccharide, E coli O55-B5 co-treated with Galactosamine] results in increased positive regulation of cellular extravasation, in Liver, Leukocytes (PMID 30550845)
- lipopolysaccharide, E coli O55-B5 results in increased positive regulation of cellular extravasation, in Leukocytes, Myocardium (PMID 31005592)
- lipopolysaccharide, E coli O55-B5 results in increased positive regulation of cellular extravasation, in Mammary Glands, Animal, Leukocytes (PMID 34477289)
- lipopolysaccharide, E coli O55-B5 results in increased positive regulation of cytokine production involved in inflammatory response, in RAW 264.7 Cells (PMID 27871911)
- lipopolysaccharide, E coli O55-B5 results in increased positive regulation of cytokine production involved in inflammatory response, in Lung, Serum (PMID 27871911)
- theaflavin-3,3'-digallate inhibits the reaction [lipopolysaccharide, E coli O55-B5 results in increased positive regulation of cytokine production involved in inflammatory response], in Lung (PMID 27871911)
- theaflavin-3,3'-digallate inhibits the reaction [lipopolysaccharide, E coli O55-B5 results in increased positive regulation of cytokine production involved in inflammatory response], in RAW 264.7 Cells (PMID 27871911)
- theaflavin-3,3'-digallate inhibits the reaction [lipopolysaccharide, E coli O55-B5 results in increased positive regulation of cytokine production involved in inflammatory response], in Lung, Serum (PMID 27871911)
- lipopolysaccharide, E coli O55-B5 results in increased positive regulation of ERK1 and ERK2 cascade, in RAW 264.7 Cells (PMID 27257013)
- quercetin 3-O-glucuronide inhibits the reaction [lipopolysaccharide, E coli O55-B5 results in increased positive regulation of ERK1 and ERK2 cascade], in RAW 264.7 Cells (PMID 27257013)
- Quercetin inhibits the reaction [lipopolysaccharide, E coli O55-B5 results in increased positive regulation of ERK1 and ERK2 cascade], in RAW 264.7 Cells (PMID 27257013)
- 2-amino-3-(4'-N,N-bis(2-chloroethyl)amino)phenylpropionic acid N-oxide inhibits the reaction [[Formaldehyde co-treated with lipopolysaccharide, E coli O55-B5] results in increased positive regulation of glycolytic process], in RAW 264.7 Cells (PMID 37105513)
- [Formaldehyde co-treated with lipopolysaccharide, E coli O55-B5] results in increased positive regulation of glycolytic process, in RAW 264.7 Cells (PMID 37105513)
- [Alendronate co-treated with Lovastatin co-treated with lipopolysaccharide, E coli O55-B5] results in increased positive regulation of inflammatory response, in RAW 264.7 Cells (PMID 21430599)
- genipin inhibits the reaction [lipopolysaccharide, E coli O55-B5 results in increased positive regulation of inflammatory response], in Lung (PMID 27262946)
- geraniol inhibits the reaction [[Alendronate co-treated with Lovastatin co-treated with lipopolysaccharide, E coli O55-B5] results in increased positive regulation of inflammatory response], in RAW 264.7 Cells (PMID 21430599)
- geraniol promotes the reaction [lonafarnib inhibits the reaction [[Alendronate co-treated with Lovastatin co-treated with lipopolysaccharide, E coli O55-B5] results in increased positive regulation of inflammatory response]], in RAW 264.7 Cells (PMID 21430599)
- geraniol promotes the reaction [manumycin inhibits the reaction [[Alendronate co-treated with Lovastatin co-treated with lipopolysaccharide, E coli O55-B5] results in increased positive regulation of inflammatory response]], in RAW 264.7 Cells (PMID 21430599)
- geraniol promotes the reaction [tipifarnib inhibits the reaction [[Alendronate co-treated with Lovastatin co-treated with lipopolysaccharide, E coli O55-B5] results in increased positive regulation of inflammatory response]], in RAW 264.7 Cells (PMID 21430599)
- lipopolysaccharide, E coli O55-B5 results in increased positive regulation of inflammatory response, in Lung (PMID 27262946, 36627344)
- lonafarnib inhibits the reaction [[Alendronate co-treated with Lovastatin co-treated with lipopolysaccharide, E coli O55-B5] results in increased positive regulation of inflammatory response], in RAW 264.7 Cells (PMID 21430599)
- manumycin inhibits the reaction [[Alendronate co-treated with Lovastatin co-treated with lipopolysaccharide, E coli O55-B5] results in increased positive regulation of inflammatory response], in RAW 264.7 Cells (PMID 21430599)
- tabersonine inhibits the reaction [lipopolysaccharide, E coli O55-B5 results in increased positive regulation of inflammatory response], in Lung (PMID 36627344)
- tipifarnib inhibits the reaction [[Alendronate co-treated with Lovastatin co-treated with lipopolysaccharide, E coli O55-B5] results in increased positive regulation of inflammatory response], in RAW 264.7 Cells (PMID 21430599)
- lipopolysaccharide, E coli O55-B5 results in increased positive regulation of JNK cascade, in RAW 264.7 Cells (PMID 27257013)
- quercetin 3-O-glucuronide inhibits the reaction [lipopolysaccharide, E coli O55-B5 results in increased positive regulation of JNK cascade], in RAW 264.7 Cells (PMID 27257013)
- Quercetin inhibits the reaction [lipopolysaccharide, E coli O55-B5 results in increased positive regulation of JNK cascade], in RAW 264.7 Cells (PMID 27257013)
- lipopolysaccharide, E coli O55-B5 results in increased positive regulation of macrophage chemotaxis, in Lung (PMID 24487736)
- Synephrine inhibits the reaction [lipopolysaccharide, E coli O55-B5 results in increased positive regulation of macrophage chemotaxis], in Lung (PMID 24487736)
- Catechin inhibits the reaction [lipopolysaccharide, E coli O55-B5 results in increased positive regulation of membrane permeability], in Pulmonary Alveoli (PMID 30453148)
- 4-naphthalene-1-yl-3a,4,5,9b-tetrahydro-3-H-cyclopenta(c)quinoline-8-sulfonic acid amide inhibits the reaction [lipopolysaccharide, E coli O55-B5 results in increased positive regulation of microglial cell activation], in Hippocampus (PMID 28867753)
- lipopolysaccharide, E coli O55-B5 results in increased positive regulation of microglial cell activation, in Hippocampus (PMID 28867753)
- lipopolysaccharide, E coli O55-B5 results in increased positive regulation of microglial cell activation, in Brain, Hippocampus (PMID 39255863)
- PTN protein promotes the reaction [lipopolysaccharide, E coli O55-B5 results in increased positive regulation of microglial cell activation], in Brain, Hippocampus (PMID 39255863)
- lipopolysaccharide, E coli O55-B5 results in increased positive regulation of monocyte extravasation, in Peritoneal Cavity (PMID 36627344)
- tabersonine inhibits the reaction [lipopolysaccharide, E coli O55-B5 results in increased positive regulation of monocyte extravasation], in Peritoneal Cavity (PMID 36627344)
- geraniol inhibits the reaction [[lipopolysaccharide, E coli O55-B5 co-treated with Galactosamine] results in increased positive regulation of necrotic cell death], in Liver (PMID 30550845)
- [lipopolysaccharide, E coli O55-B5 co-treated with Galactosamine] results in increased positive regulation of necrotic cell death, in Liver (PMID 30550845)
- geraniol inhibits the reaction [lipopolysaccharide, E coli O55-B5 results in increased positive regulation of neutrophil extravasation], in Lung (PMID 29050341)
- geraniol inhibits the reaction [[lipopolysaccharide, E coli O55-B5 results in increased positive regulation of neutrophil extravasation] which results in increased expression of MPO protein], in Lung (PMID 29050341)
- lipopolysaccharide, E coli O55-B5 results in increased positive regulation of neutrophil extravasation, in Lung (PMID 24487736, 29050341)
- [lipopolysaccharide, E coli O55-B5 results in increased positive regulation of neutrophil extravasation] which results in increased expression of MPO protein, in Lung (PMID 29050341)
- Synephrine inhibits the reaction [lipopolysaccharide, E coli O55-B5 results in increased positive regulation of neutrophil extravasation], in Lung (PMID 24487736)
- tabersonine inhibits the reaction [lipopolysaccharide, E coli O55-B5 results in increased positive regulation of neutrophil extravasation], in Lung (PMID 36627344)
- 2-amino-3-(4'-N,N-bis(2-chloroethyl)amino)phenylpropionic acid N-oxide inhibits the reaction [[Formaldehyde co-treated with lipopolysaccharide, E coli O55-B5] results in increased positive regulation of nitric oxide biosynthetic process], in RAW 264.7 Cells (PMID 37105513)
- [Formaldehyde co-treated with lipopolysaccharide, E coli O55-B5] results in increased positive regulation of nitric oxide biosynthetic process, in RAW 264.7 Cells (PMID 37105513)
- geraniol inhibits the reaction [[Pamidronate co-treated with lipopolysaccharide, E coli O55-B5] results in increased positive regulation of nitric oxide biosynthetic process], in RAW 264.7 Cells (PMID 21282739)
- kaempferol-3-O-rutinoside inhibits the reaction [lipopolysaccharide, E coli O55-B5 results in increased positive regulation of nitric oxide biosynthetic process], in RAW 264.7 Cells (PMID 18448292)
- kaempferol inhibits the reaction [lipopolysaccharide, E coli O55-B5 results in increased positive regulation of nitric oxide biosynthetic process], in RAW 264.7 Cells (PMID 18448292)
- lipopolysaccharide, E coli O55-B5 results in increased positive regulation of nitric oxide biosynthetic process, in RAW 264.7 Cells (PMID 18448292, 21282739, 27257013)
- [lipopolysaccharide, E coli O55-B5 results in increased positive regulation of nitric oxide biosynthetic process] which results in increased secretion of Nitric Oxide, in RAW 264.7 Cells (PMID 33706241)
- [lipopolysaccharide, E coli O55-B5 results in increased positive regulation of nitric oxide biosynthetic process] which results in increased secretion of Nitrogen Oxides, in RAW 264.7 Cells (PMID 27257013)
- Luteolin inhibits the reaction [lipopolysaccharide, E coli O55-B5 results in increased positive regulation of nitric oxide biosynthetic process], in RAW 264.7 Cells (PMID 18448292)
- [Pamidronate co-treated with lipopolysaccharide, E coli O55-B5] results in increased positive regulation of nitric oxide biosynthetic process, in RAW 264.7 Cells (PMID 21282739)
- Pamidronate promotes the reaction [lipopolysaccharide, E coli O55-B5 results in increased positive regulation of nitric oxide biosynthetic process], in RAW 264.7 Cells (PMID 21282739)
- quercetin 3-O-glucuronide inhibits the reaction [lipopolysaccharide, E coli O55-B5 results in increased positive regulation of nitric oxide biosynthetic process], in RAW 264.7 Cells (PMID 27257013)
- quercetin 3-O-glucuronide inhibits the reaction [[lipopolysaccharide, E coli O55-B5 results in increased positive regulation of nitric oxide biosynthetic process] which results in increased secretion of Nitrogen Oxides], in RAW 264.7 Cells (PMID 27257013)
- Quercetin inhibits the reaction [lipopolysaccharide, E coli O55-B5 results in increased positive regulation of nitric oxide biosynthetic process], in RAW 264.7 Cells (PMID 27257013)
- Quercetin inhibits the reaction [[lipopolysaccharide, E coli O55-B5 results in increased positive regulation of nitric oxide biosynthetic process] which results in increased secretion of Nitrogen Oxides], in RAW 264.7 Cells (PMID 27257013)
- lipopolysaccharide, E coli O55-B5 results in increased positive regulation of NLRP3 inflammasome complex assembly, in Peritoneal Cavity (PMID 36627344)
- tabersonine inhibits the reaction [lipopolysaccharide, E coli O55-B5 results in increased positive regulation of NLRP3 inflammasome complex assembly], in Peritoneal Cavity (PMID 36627344)
- lipopolysaccharide, E coli O55-B5 results in increased positive regulation of p38MAPK cascade, in RAW 264.7 Cells (PMID 27257013)
- Quercetin inhibits the reaction [lipopolysaccharide, E coli O55-B5 results in increased positive regulation of p38MAPK cascade], in RAW 264.7 Cells (PMID 27257013)
- lipopolysaccharide, E coli O55-B5 results in increased positive regulation of prostaglandin biosynthetic process, in RAW 264.7 Cells (PMID 33706241)
- [lipopolysaccharide, E coli O55-B5 results in increased positive regulation of prostaglandin biosynthetic process] which results in increased secretion of Dinoprostone, in RAW 264.7 Cells (PMID 33706241)
- 3-methylquercetin inhibits the reaction [lipopolysaccharide, E coli O55-B5 results in increased positive regulation of prostaglandin secretion], in RAW 264.7 Cells (PMID 24337631)
- 3-methylquercetin inhibits the reaction [[lipopolysaccharide, E coli O55-B5 results in increased positive regulation of prostaglandin secretion] which results in increased secretion of Dinoprostone], in RAW 264.7 Cells (PMID 24337631)
- lipopolysaccharide, E coli O55-B5 results in increased positive regulation of prostaglandin secretion, in RAW 264.7 Cells (PMID 24337631, 27257013)
